Ligand: Psap
Organism: Mus musculus
Protein name: Prosaposin

Receptors in cell-cell communication lists:
Gpr37 (Prosaposin receptor GPR37): listed by Baccin 2020, CellChatDB v2, CellTalkDB, ConnectomeDB2025, LIANA mouse consensus, NicheNet v1, OmniPath ligrecextra, Skelly 2018; PSAP signalling; secreted signaling; inferred from the human pair; stimulation; secreted ligand; curators' verdict: correct; PMID 23690594
Gpr37l1 (G protein-coupled receptor 37-like 1): listed by Baccin 2020, CellChatDB v2, CellTalkDB, ConnectomeDB2025, LIANA mouse consensus, NicheNet v1, OmniPath ligrecextra, Skelly 2018; PSAP signalling; secreted signaling; inferred from the human pair; stimulation; secreted ligand; curators' verdict: not expressed; PMID 23690594, 25130661
Lrp1 (Prolow-density lipoprotein receptor-related protein 1): listed by Baccin 2020, CellTalkDB, ConnectomeDB2025, LIANA mouse consensus, NicheNet v1, Skelly 2018; inferred from the human pair; secreted ligand; curators' verdict: correct; PMID 9707421
Celsr1 (Cadherin EGF LAG seven-pass G-type receptor 1): listed by Baccin 2020, LIANA mouse consensus, OmniPath ligrecextra, Skelly 2018; secreted ligand; curators' verdict: not expressed; PMID 16169070
Sort1 (Sortilin): listed by LIANA mouse consensus, NicheNet v1, OmniPath ligrecextra, Skelly 2018; predicted; PMID 32196115
A0A0R4J0I9: listed by OmniPath ligrecextra; stimulation; PMID 9707421
Ar (Androgen receptor): listed by LIANA mouse consensus
Erbb2 (Receptor tyrosine-protein kinase erbB-2): listed by NicheNet v1; predicted
M6pr (Cation-dependent mannose-6-phosphate receptor): listed by ConnectomeDB2025; inferred from the human pair; PMID 9707421
Mrc1 (Macrophage mannose receptor 1): listed by ConnectomeDB2025; inferred from the human pair; PMID 9707421